Organism: Mus musculus

Receptors in cell-cell communication lists:
- Gprc6a (G protein-coupled receptor family C group 6 member A): listed by ConnectomeDB2025; inferred from the human pair; PMID 27673554

Ligand: Bglap2
Protein name: Osteocalcin-2